Organism: Homo sapiens
Source: CollecTRI2
Regulator class: DNA-binding transcription factor
Content: signed links from curated resources and from text mining of abstracts (ExTRI2); counts in brackets are statements of an increase or a decrease

Activated targets (10):
- AR (androgen receptor): ExTRI2 (2 up, 0 down); PMID 36127329
- CCND1 (cyclin D1): ExTRI2; PMID 30086882
- COL1A1 (collagen type I alpha 1 chain): ExTRI2 (3 up, 0 down); PMID 35837163
- CTNNB1 (catenin beta 1): ExTRI2; PMID 30086882
- FOXD3 (forkhead box D3): ExTRI2; PMID 34638777
- MIR27B (microRNA 27b): ExTRI2; PMID 36127329
- PDGFD (platelet derived growth factor D): ExTRI2 (3 up, 0 down); PMID 29024195, 27671679
- PTK2 (protein tyrosine kinase 2): ExTRI2 (4 up, 0 down); PMID 27671679, 29024195
- STAT3 (signal transducer and activator of transcription 3): ExTRI2 (4 up, 0 down); PMID 27671679, 29024195, 35669984
- ZIC1 (Zic family zinc finger 1): ExTRI2; PMID 26318045

Repressed targets (1):
- CDH1 (cadherin 1): ExTRI2; PMID 27671679

Targets with no sign in the literature, given a positive sign by the database's default rules (2):
- CDK1 (cyclin dependent kinase 1): ExTRI2; PMID 27663664
- CCNB1 (cyclin B1): ExTRI2; PMID 27663664

Regulator: ZIC5 (Zic family zinc finger 5)
